EC 2.6.1.3: cysteine transaminase (BRENDA)
Reaction: L-cysteine + 2-oxoglutarate = Mercaptopyruvate + L-glutamate
Class: Transferases > Transferring nitrogenous groups > Transaminases
Synonyms: aminotransferase, cysteine, CGT, cysteine aminotransferase, L-cysteine aminotransferase, L-cysteine-2-oxoglutarate aminotransferase, More
BRENDA pathways: cysteine metabolism
KEGG pathways: Cysteine and methionine metabolism
MetaCyc pathways: L-cysteine degradation I; L-cysteine degradation III

Protein in Rattus norvegicus: studied in [Thibert 1977, Akagi 1982, Miyamoto 2014]
Natural substrates and products in Rattus norvegicus: L-cysteine + 2-oxoglutarate -> L-glutamate + beta-mercaptopyruvate (important part of enzyme together with beta-mercaptopyruvate sulfurtransferase in the regulation of thiosulfate formation) [Thibert 1977]; L-cysteine + 2-oxoglutarate <=> L-glutamate + beta-mercaptopyruvate [Akagi 1982]
Substrates and products in Rattus norvegicus: L-cysteine + 2-oxoglutarate -> L-glutamate + beta-mercaptopyruvate [Thibert 1977]; L-alanine 3-sulfinic acid + 2-oxoglutarate -> pyruvate 3-sulfinic acid + L-glutamate (at pH 8.0) [Akagi 1982]
Cofactors in Rattus norvegicus: pyridoxal 5'-phosphate (pyridoxal phosphate protein) [Thibert 1977]
Inhibitors (-) in Rattus norvegicus: alpha-Methyl-DL-cysteine (inhibits transamination of cysteine) [Thibert 1977]; Maleate [Thibert 1977]; sodium phosphate buffer [Thibert 1977]; L-aspartate [Akagi 1982]
KM in Rattus norvegicus: 0.06 mM for 2-oxoglutarate [Akagi 1982]; 22.2 mM for L-cysteine [Akagi 1982]
Specific activity in Rattus norvegicus: 2.085 µmol/min/mg [Thibert 1977]
Function in Rattus norvegicus: physiological function (cystathionine beta-synthase, cysteine aminotransferase, and mercaptopyruvate sulfurtransferase, but not cystathionine gamma-lyase, are expressed in PC12 cells and the dorsal root ganglion, and appreciable amounts of H2S are produced from L-cysteine in the presence of alpha-ketoglutarate, together with dithiothreitol. The production of H2S is inhibited by cysteine aminotransferase inhibitor aminooxyacetic acid, and competitive cysteine aminotransferase substrates L-aspartate and oxaloacetate. The amount of H2S produced by cysteine aminotransferase/mercaptopyruvate sulfurtransferase at pH 8.0, a physiological mitochondrial matrix pH, is comparable to that produced by cystathionine beta-synthase and cystathionine beta-synthase in the liver and the brain, respectively) [Miyamoto 2014]
Localisation in Rattus norvegicus: cytosol [Akagi 1982]
Source tissue in Rattus norvegicus: liver [Thibert 1977, Akagi 1982]; ganglion (dorsal root ganglion) [Miyamoto 2014]; neuron (peripheral neuron) [Miyamoto 2014]; PC-12 cell (pheochromocytoma-derived cell) [Miyamoto 2014]
Subunits in Rattus norvegicus: monomer (1 * 84000, SDS-PAGE) [Thibert 1977]
Molecular weight in Rattus norvegicus: 83500 Da (gel filtration) [Thibert 1977]; 84000 Da (1 * 84000, SDS-PAGE) [Thibert 1977]; 74000 Da (gel filtration) [Akagi 1982]
pH optimum in Rattus norvegicus: 8.2 [Thibert 1977]; 9.7 [Akagi 1982]
pH range in Rattus norvegicus: 7-11 (about 60% of activity maximum at pH 7 and 11) [Thibert 1977]
Temperature optimum in Rattus norvegicus: 37 °C (assay at) [Thibert 1977]
Thermal stability in Rattus norvegicus: 1 h at room temperature, complete inactivation [Thibert 1977]
Storage in Rattus norvegicus: -20ºC, 68% inactivated after 32 days [Thibert 1977]
Purification in Rattus norvegicus: TEAE-cellulose, isoelectric focusing [Thibert 1977]
Names used in Rattus norvegicus: cytosolic cysteine aminotransferase, EC 2.6.1.3, is identical with cytosolic aspartate aminotransferase, EC 2.6.1.1 [Akagi 1982]

References:
[Thibert 1977] Thibert, R.J.; Schmidt, D.E. Purification and partial characterization of cysteine-glutamate transaminase from rat liver (1977), Can. J. Biochem., 55, 958-964.
[Akagi 1982] Akagi, R. Purification and characterization of cysteine aminotransferase from rat liver cytosol (1982), Acta Med. Okayama, 36, 187-197.
[Miyamoto 2014] Miyamoto, R.; Otsuguro, K.; Yamaguchi, S.; Ito, S. Contribution of cysteine aminotransferase and mercaptopyruvate sulfurtransferase to hydrogen sulfide production in peripheral neurons (2014), J. Neurochem., 130, 29-40.